WWC3 (WWC family member 3)
Signalling relations curated in SPIKE. Organism: Homo sapiens.

Interacts with: FTSJ1 (Y2H) [PMID 17145710, 17353931]; SMNDC1 (Y2H) [PMID 17145710, 17353931]; PHLDA3 (Y2H) [PMID 17145710, 17353931]; CDK5RAP3 (Y2H) [PMID 17145710, 17353931]; PINX1 (IP) [PMID 17353931]